Curated chemical-gene interactions, Comparative Toxicogenomics Database
Organism: Mus musculus

The compound results in increased expression of mRNA:
- Abcb11, Abcb4, Abcg5, Fabp6, Fgf15, Nr0b2 (PMID 22918042)
- Lipg, Scarb1 (PMID 19136377)

Interactions in context:
- NR1H4 gene mutant form inhibits the reaction [the compound results in increased expression of ABCB11 mRNA] (PMID 22918042)
- NR1H4 gene mutant form inhibits the reaction [the compound results in increased expression of ABCB4 mRNA] (PMID 22918042)
- NR1H4 gene mutant form inhibits the reaction [the compound results in increased expression of ABCG5 mRNA] (PMID 22918042)
- NR1H4 gene mutant form inhibits the reaction [the compound results in increased expression of FABP6 mRNA] (PMID 22918042)
- NR1H4 gene mutant form inhibits the reaction [the compound results in increased expression of FGF15 mRNA] (PMID 22918042)
- NR1H4 gene mutant form inhibits the reaction [the compound results in increased expression of LIPG mRNA] (PMID 22918042)
- NR1H4 gene mutant form inhibits the reaction [the compound results in increased expression of NR0B2 mRNA] (PMID 22918042)
- NR1H4 gene mutant form inhibits the reaction [the compound results in increased expression of SCARB1 mRNA] (PMID 22918042)
- the compound binds to and results in increased activity of NR1H4 protein (PMID 19136377, 22918042)

Effects on cell and tissue processes:
- the compound results in increased lipid homeostasis, in Plasma (PMID 22918042)
- the compound results in increased lipid homeostasis, in Liver (PMID 22918042)
- [the compound results in increased lipid homeostasis] which results in decreased abundance of Cholesterol, in Liver (PMID 22918042)
- [the compound results in increased lipid homeostasis] which results in decreased abundance of Cholesterol, HDL, in Plasma (PMID 22918042)
- [the compound results in increased lipid homeostasis] which results in decreased abundance of Cholesterol, LDL, in Plasma (PMID 22918042)
- [the compound results in increased lipid homeostasis] which results in decreased abundance of Cholesterol, VLDL, in Plasma (PMID 22918042)
- [the compound results in increased lipid homeostasis] which results in decreased abundance of Triglycerides, in Plasma (PMID 22918042)
- [the compound results in increased lipid homeostasis] which results in decreased abundance of Triglycerides, in Liver (PMID 22918042)
- the compound results in increased positive regulation of cholesterol efflux, in Plasma (PMID 22918042)
- the compound results in decreased positive regulation of intestinal cholesterol absorption, in Plasma (PMID 22918042)

Compound: WAY-362450 (MeSH C540004)
